RHEA:13777: ribose-5-phosphate--ammonia ligase

Enzyme classification: EC 6.3.4.7, ribose-5-phosphate--ammonia ligase
Equation: D-ribose 5-phosphate + NH4(+) + ATP = 5-phospho-beta-D-ribosylamine + ADP + phosphate + H(+)
Participants:
- D-ribose 5-phosphate [D-ribofuranose 5-phosphate(2−)]: CHEBI:78346; formula C5H9O8P, charge -2; SMILES O=P([O-])([O-])OC[C@H]1OC(O)[C@H](O)[C@@H]1O
- NH4(+) [ammonium]: CHEBI:28938; formula H4N, charge 1; SMILES [NH4+]
- ATP [ATP(4−)]: CHEBI:30616; formula C10H12N5O13P3, charge -4; SMILES Nc1ncnc2c1ncn2[C@@H]1O[C@H](COP(=O)([O-])OP(=O)([O-])OP(=O)([O-])[O-])[C@@H](O)[C@H]1O
- 5-phospho-beta-D-ribosylamine [5-phospho-β-D-ribosylaminium(1−)]: CHEBI:58681; formula C5H11NO7P, charge -1; SMILES [NH3+][C@@H]1O[C@H](COP(=O)([O-])[O-])[C@@H](O)[C@H]1O
- ADP [ADP(3−)]: CHEBI:456216; formula C10H12N5O10P2, charge -3; SMILES Nc1ncnc2c1ncn2[C@@H]1O[C@H](COP(=O)([O-])OP(=O)([O-])[O-])[C@@H](O)[C@H]1O
- phosphate [hydrogenphosphate]: CHEBI:43474; formula HO4P, charge -2; SMILES O=P([O-])([O-])O
- H(+) [hydron]: CHEBI:15378; formula H, charge 1; SMILES [H+]
Reaction SMILES (left to right): O=P([O-])([O-])OC[C@H]1OC(O)[C@H](O)[C@@H]1O.[H][N+]([H])([H])[H].NC1=NC=NC2=C1N=CN2[C@@H]1O[C@H](COP(=O)([O-])OP(=O)([O-])OP(=O)([O-])[O-])[C@@H](O)[C@H]1O>>[NH3+][C@@H]1O[C@H](COP(=O)([O-])[O-])[C@@H](O)[C@H]1O.NC1=NC=NC2=C1N=CN2[C@@H]1O[C@H](COP(=O)([O-])OP(=O)([O-])[O-])[C@@H](O)[C@H]1O.O=P([O-])([O-])O.[H+]
Status: approved, chemically balanced.
Gene Ontology function: GO:0050260 ribose-5-phosphate-ammonia ligase activity
Cross-references: MetaCyc RIBOSE-5-PHOSPHATE--AMMONIA-LIGASE-RXN; KEGG R01053

Literature: PMID:5699059
